aminoglycoside 3'-phosphotransferase III
KEGG ortholog K19299
Symbol: aph3-III
EC: 2.7.1.95

[Functional classification]
- KEGG Orthology (KO) > Brite Hierarchies > Protein families: signaling and cellular processes > Antimicrobial resistance genes
- Enzymes > 2. Transferases > 2.7  Transferring phosphorus-containing groups > 2.7.1  Phosphotransferases with an alcohol group as acceptor > 2.7.1.95  kanamycin kinase
- Antimicrobial resistance genes > Gene variants > Aminoglycoside resistance genes > O-Phosphotransferases
- Antimicrobial resistance: KEGG signatures [br01600.html] > Signature KOs for antimicrobial resistance

[Cross-references]
- GO: 0008910

[References]
- Trieu-Cuot P and Courvalin P. Nucleotide sequence of the Streptococcus faecalis plasmid gene encoding the 3'5"-aminoglycoside phosphotransferase type III. Gene 23:331-41 (1983) PMID:6313476
- Shaw KJ et al. Molecular genetics of aminoglycoside resistance genes and familial relationships of the aminoglycoside-modifying enzymes. Microbiol Rev 57:138-63 (1993) PMID:8385262
